S-adenosyl-L-methionine:(E)-prop-1-ene-1,2,3-tricarboxylate 3'-O-methyltransferase
KEGG reaction R05764

Equation:
S-Adenosyl-L-methionine + trans-Aconitate <=> S-Adenosyl-L-homocysteine + (E)-2-(Methoxycarbonylmethyl)butenedioate

Compounds:
- S-Adenosyl-L-methionine (C00019, C15H22N6O5S)
- S-Adenosyl-L-homocysteine (C00021, C14H20N6O5S)
- trans-Aconitate (C02341, C6H6O6)
- (E)-2-(Methoxycarbonylmethyl)butenedioate (C11515, C7H8O6)

Substrate-product pairs:
- S-Adenosyl-L-methionine / S-Adenosyl-L-homocysteine (RC00003)
- trans-Aconitate / (E)-2-(Methoxycarbonylmethyl)butenedioate (RC00460)

Enzymes:
- trans-aconitate 3-methyltransferase (EC 2.1.1.145)

Orthologs:
- trans-aconitate 3-methyltransferase (TMT1, K22438): budding yeast TMT1

Cross-references:
- RHEA: 22203
